# Lysozyme C-3 (gene LYZ3, UniProt Q06284, BMDBP00700, locus 5q23)

Organism: Bos taurus
Type: enzyme
EC: 3.2.1.17
General function: Involved in lysozyme activity
Specific function: Lysozymes have primarily a bacteriolytic function; those in tissues and body fluids are associated with the monocyte-macrophage system and enhance the activity of immunoagents.

## Associated metabolites
N-Acetyl-D-glucosamine; Chitin